EBF3
Organism: Homo sapiens
Identifier: Q9H4W6
Protein name: Transcription factor COE3

Regulation collected from pathway and interaction resources:
ARX (Homeobox protein ARX) represses transcription of EBF3 [NTNU.Curated, SIGNOR; PMID 19627984, 22355284]
AR (Androgen receptor) regulates transcription of EBF3 [HTRIdb; PMID 20610535]
Binding partners, no direction known: EBF2 [HINT, HuRI; PMID 33961781]

Intercellular roles and location: intracellular